MNXR196705: nicotine blue oxidoreductase

Reaction: (E)-2,2',5,5'-tetrahydroxy-6H,6'H-(3,3'-bipyridinylidene)-6,6'-dione + NAD(P)H = NAD(P) + 3,3'-bipyridine-2,2',5,5',6,6'-hexol
Not balanced or not checked.
EC numbers: 1.1.1.328 (nicotine blue oxidoreductase)

The same reaction in each source database:
- MetaCyc RXN-13069: nicotine blue leuco form + NAD(P)+ <= nicotine blue + NAD(P)H + 3 H+
